RHEA:72315: leukotriene C4(out) + glutathione(in) = leukotriene C4(in) + glutathione(out)

Left side:
- leukotriene C4 [leukotriene C4(2−)] (outside): CHEBI:57973; formula C30H45N3O9S, charge -2; SMILES CCCCC/C=C\C/C=C\C=C\C=C\[C@@H](SC[C@H](NC(=O)CC[C@H]([NH3+])C(=O)[O-])C(=O)NCC(=O)[O-])[C@@H](O)CCCC(=O)[O-]
- glutathione [glutathionate(1−)] (inside): CHEBI:57925; formula C10H16N3O6S, charge -1; SMILES [NH3+][C@@H](CCC(=O)N[C@@H](CS)C(=O)NCC(=O)[O-])C(=O)[O-]
Right side:
- leukotriene C4 [leukotriene C4(2−)] (inside): CHEBI:57973; formula C30H45N3O9S, charge -2; SMILES CCCCC/C=C\C/C=C\C=C\C=C\[C@@H](SC[C@H](NC(=O)CC[C@H]([NH3+])C(=O)[O-])C(=O)NCC(=O)[O-])[C@@H](O)CCCC(=O)[O-]
- glutathione [glutathionate(1−)] (outside): CHEBI:57925; formula C10H16N3O6S, charge -1; SMILES [NH3+][C@@H](CCC(=O)N[C@@H](CS)C(=O)NCC(=O)[O-])C(=O)[O-]
Reaction SMILES (left to right): CCCCC/C=C\C/C=C\C=C\C=C\[C@@H](SC[C@H](NC(=O)CC[C@H]([NH3+])C(=O)[O-])C(=O)NCC(=O)[O-])[C@@H](O)CCCC(=O)[O-].[NH3+][C@@H](CCC(=O)N[C@@H](CS)C(=O)NCC(=O)[O-])C(=O)[O-]>>CCCCC/C=C\C/C=C\C=C\C=C\[C@@H](SC[C@H](NC(=O)CC[C@H]([NH3+])C(=O)[O-])C(=O)NCC(=O)[O-])[C@@H](O)CCCC(=O)[O-].[NH3+][C@@H](CCC(=O)N[C@@H](CS)C(=O)NCC(=O)[O-])C(=O)[O-]
Status: approved, transport across a membrane, chemically balanced.

Literature: PMID:9632674
